# Respiratory chain complex I
Organism: Escherichia coli K-12
Complex Portal accession: CPX-243
Also called: NADH:ubiquinone oxidoreductase; NDH-I; NADH-quinone oxidoreductase; NADH:quinone oxidoreductase; Respiratory complex I

Catalyses the first step of electron transport by the oxidation of NADH, thus providing two electrons for the reduction of ubiquinone. Electron transfer is coupled with the translocation of protons across the membrane, generating a proton motive force. Preferred NADH dehydrogenase under anaerobic conditions.

Properties: L-shaped complex consisting of a peripheral arm and a membrane arm. Subunits NuoB, CD, E, F, and G constitute the peripheral sector of the complex, subunits NuoA, H, I, J, K, L, M, N constitute the membrane sector.

Gene Ontology: respiratory chain complex I (GO:0045271); quinone binding (GO:0048038); NADH dehydrogenase (ubiquinone) activity (GO:0008137); respiratory electron transport chain (GO:0022904); NADH binding (GO:0070404); membrane (GO:0016020)

Components:
- Fe2S2 iron-sulfur cluster (CHEBI:49601)
- FMN(3-) (CHEBI:58210)
- Fe4S4 iron-sulfur cluster (CHEBI:64607)
- nuoA (NADH-quinone oxidoreductase subunit A, UniProt P0AFC3)
- nuoB (NADH-quinone oxidoreductase subunit B, UniProt P0AFC7)
- nuoE (NADH-quinone oxidoreductase subunit E, UniProt P0AFD1)
- nuoH (NADH-quinone oxidoreductase subunit H, UniProt P0AFD4)
- nuoI (NADH-quinone oxidoreductase subunit I, UniProt P0AFD6)
- nuoJ (NADH-quinone oxidoreductase subunit J, UniProt P0AFE0)
- nuoK (NADH-quinone oxidoreductase subunit K, UniProt P0AFE4)
- nuoM (NADH-quinone oxidoreductase subunit M, UniProt P0AFE8)
- nuoN (NADH-quinone oxidoreductase subunit N, UniProt P0AFF0)
- nuoF (NADH-quinone oxidoreductase subunit F, UniProt P31979)
- nuoC (NADH-quinone oxidoreductase subunit C/D, UniProt P33599)
- nuoG (NADH-quinone oxidoreductase subunit G, UniProt P33602)
- nuoL (NADH-quinone oxidoreductase subunit L, UniProt P33607)

EC: 7.1.1
Rhea reactions: RHEA:57888
Evidence: biological system reconstruction evidence based on inference from background scientific knowledge used in manual assertion (ECO:0005547)